Ligand: NPW
Organism: Homo sapiens
Protein name: Neuropeptide W

Receptors in cell-cell communication lists:
1. NPBWR1 (Neuropeptides B/W receptor type 1): listed by CellChatDB (via LIANA), CellChatDB v2, CellPhoneDB (via LIANA), CellPhoneDB v5, CellTalkDB, ConnectomeDB2025, Guide to Pharmacology (via LIANA), LIANA consensus, LRdb, NicheNet v1, NicheNet v2, OmniPath ligrecextra, Pavlicev 2017, Ramilowski 2015, connectomeDB2020, iTALK; NPW-B signalling; secreted signaling; KEGG: hsa04080; Signaling by Neuropeptide precursor; ligand-receptor; secreted ligand; literature supported; stimulation; PMID 12130646, 12401809
2. NPBWR2 (Neuropeptides B/W receptor type 2): listed by CellPhoneDB (via LIANA), CellPhoneDB v5, CellTalkDB, ConnectomeDB2025, Guide to Pharmacology (via LIANA), HPMR (via LIANA), LIANA consensus, LRdb, NicheNet v1, NicheNet v2, OmniPath ligrecextra, Pavlicev 2017, Ramilowski 2015, connectomeDB2020, iTALK; Signaling by Neuropeptide precursor; ligand-receptor; secreted ligand; literature supported; stimulation; PMID 12130646, 12401809, 12719537
3. MTNR1A (Melatonin receptor type 1A): listed by CellTalkDB, LIANA consensus, LRdb, NicheNet v1, NicheNet v2, OmniPath ligrecextra; predicted; PMID 32196115
4. ADRA2A (Alpha-2A adrenergic receptor): listed by CellTalkDB, LIANA consensus, LRdb, NicheNet v2, OmniPath ligrecextra; PMID 32196115
5. GRM7 (Metabotropic glutamate receptor 7): listed by CellTalkDB, LIANA consensus, LRdb, NicheNet v2, OmniPath ligrecextra; PMID 32196115
6. ACKR3 (Atypical chemokine receptor 3): listed by NicheNet v1; predicted
7. AGTR2 (Type-2 angiotensin II receptor): listed by NicheNet v1; predicted
8. APLNR (Apelin receptor): listed by NicheNet v1; predicted
9. BDKRB1 (B1 bradykinin receptor): listed by NicheNet v1; predicted
10. BDKRB2 (B2 bradykinin receptor): listed by NicheNet v1; predicted
11. C3AR1 (C3a anaphylatoxin chemotactic receptor): listed by NicheNet v1; predicted
12. C5AR1 (C5a anaphylatoxin chemotactic receptor 1): listed by NicheNet v1; predicted
13. CCR1 (C-C chemokine receptor type 1): listed by NicheNet v1; predicted
14. CCR10 (C-C chemokine receptor type 10): listed by NicheNet v1; predicted
15. CCR2 (C-C chemokine receptor type 2): listed by NicheNet v1; predicted
16. CCR3 (C-C chemokine receptor type 3): listed by NicheNet v1; predicted
17. CCR4 (C-C chemokine receptor type 4): listed by NicheNet v1; predicted
18. CCR5 (C-C chemokine receptor type 5): listed by NicheNet v1; predicted
19. CCR6 (C-C chemokine receptor type 6): listed by NicheNet v1; predicted
20. CCR7 (C-C chemokine receptor type 7): listed by NicheNet v1; predicted
21. CCR8 (C-C chemokine receptor type 8): listed by NicheNet v1; predicted
22. CCR9 (C-C chemokine receptor type 9): listed by NicheNet v1; predicted
23. CXCR1 (C-X-C chemokine receptor type 1): listed by NicheNet v1; predicted
24. CXCR2 (C-X-C chemokine receptor type 2): listed by NicheNet v1; predicted
25. CXCR3 (C-X-C chemokine receptor type 3): listed by NicheNet v1; predicted
26. CXCR4 (C-X-C chemokine receptor type 4): listed by NicheNet v1; predicted
27. CXCR5 (C-X-C chemokine receptor type 5): listed by NicheNet v1; predicted
28. CXCR6 (C-X-C chemokine receptor type 6): listed by NicheNet v1; predicted
29. FPR1 (N-formyl peptide receptor 1): listed by NicheNet v1; predicted
30. FPR2 (N-formyl peptide receptor 2): listed by NicheNet v1; predicted
31. GALR1 (Galanin receptor type 1): listed by NicheNet v1; predicted
32. GALR2 (Galanin receptor type 2): listed by NicheNet v1; predicted
33. GALR3 (Galanin receptor type 3): listed by NicheNet v1; predicted
34. GRM4 (Metabotropic glutamate receptor 4): listed by NicheNet v1; predicted
35. HRH3 (Histamine H3 receptor): listed by NicheNet v1; predicted
36. HRH4 (Histamine H4 receptor): listed by NicheNet v1; predicted
37. HTR1A (5-hydroxytryptamine receptor 1A): listed by NicheNet v1; predicted
38. HTR1B (5-hydroxytryptamine receptor 1B): listed by NicheNet v1; predicted
39. HTR1D (5-hydroxytryptamine receptor 1D): listed by NicheNet v1; predicted
40. HTR1F (5-hydroxytryptamine receptor 1F): listed by NicheNet v1; predicted
41. HTR5A (5-hydroxytryptamine receptor 5A): listed by NicheNet v1; predicted
42. LPAR1 (Lysophosphatidic acid receptor 1): listed by NicheNet v1; predicted
43. LPAR2 (Lysophosphatidic acid receptor 2): listed by NicheNet v1; predicted
44. MCHR1 (Melanin-concentrating hormone receptor 1): listed by NicheNet v1; predicted
45. MTNR1B (Melatonin receptor type 1B): listed by NicheNet v1; predicted
46. NMUR1 (Neuromedin-U receptor 1): listed by NicheNet v1; predicted
47. NMUR2 (Neuromedin-U receptor 2): listed by NicheNet v1; predicted
48. NPY1R (Neuropeptide Y receptor type 1): listed by NicheNet v1; predicted
49. NPY2R (Neuropeptide Y receptor type 2): listed by NicheNet v1; predicted
50. NPY4R (Neuropeptide Y receptor type 4): listed by NicheNet v1; predicted
51. NPY5R (Neuropeptide Y receptor type 5): listed by NicheNet v1; predicted
52. OPRD1 (Delta-type opioid receptor): listed by NicheNet v1; predicted
53. OPRK1 (Kappa-type opioid receptor): listed by NicheNet v1; predicted
54. OPRL1 (Nociceptin receptor): listed by NicheNet v1; predicted
55. OPRM1 (Mu-type opioid receptor): listed by NicheNet v1; predicted
56. P2RY14 (P2Y purinoceptor 14): listed by NicheNet v1; predicted
57. PTGDR2 (Prostaglandin D2 receptor 2): listed by NicheNet v1; predicted
58. RXFP3 (Relaxin-3 receptor 1): listed by NicheNet v1; predicted
59. RXFP4 (Relaxin-3 receptor 2): listed by NicheNet v1; predicted
60. SSTR1 (Somatostatin receptor type 1): listed by NicheNet v1; predicted
61. SSTR2 (Somatostatin receptor type 2): listed by NicheNet v1; predicted
62. SSTR3 (Somatostatin receptor type 3): listed by NicheNet v1; predicted
63. SSTR4 (Somatostatin receptor type 4): listed by NicheNet v1; predicted
64. SSTR5 (Somatostatin receptor type 5): listed by NicheNet v1; predicted